2-(3,4-dimethoxyphenyl)-5-fluorobenzothiazole
Homo sapiens, Comparative Toxicogenomics Database, MeSH C507816

Interactions in context:
- CYP1A1 protein results in increased oxidation of 2-(3,4-dimethoxyphenyl)-5-fluorobenzothiazole (PMID 22734839)
- CYP2W1 protein results in increased oxidation of 2-(3,4-dimethoxyphenyl)-5-fluorobenzothiazole (PMID 22734839)
